E2F6 (E2F transcription factor 6)
Homo sapiens, CollecTRI

Content: signed transcription factor to target gene interactions collected from curated and text-mined resources

Activated targets (2):
- IL13 (interleukin 13): CytReg, TRRUST; PMID 22981205
- DTL (denticleless E3 ubiquitin protein ligase adapter): ExTRI, NTNU curated; PMID 18213392

Repressed targets (12):
- STAG3 (STAG3 cohesin complex component): ExTRI, NTNU curated; PMID 16236716, 23880518
- RBBP4 (RB binding protein 4, chromatin remodeling factor): DoRothEA-A, ExTRI, GEREDB, HTRI, NTNU curated, TFactS; PMID 12909625
- PTGS1 (prostaglandin-endoperoxide synthase 1): TFactS; PMID 10998368
- SMC1A (structural maintenance of chromosomes 1A): ExTRI, NTNU curated; PMID 23880518
- UXT (ubiquitously expressed prefoldin like chaperone): GEREDB, TFactS; PMID 12909625
- KIFBP (kinesin family binding protein): ExTRI, NTNU curated, TRRUST; PMID 23593430
- APAF1 (apoptotic peptidase activating factor 1): ExTRI, NTNU curated, TFactS, TRRUST; PMID 17600109
- E2F1 (E2F transcription factor 1): ExTRI, NTNU curated, TFactS, TRRUST; PMID 18562691
- RBBP8 (RB binding protein 8, endonuclease): NTNU curated, TFactS; PMID 12909625
- CBX5 (chromobox 5): ExTRI, NTNU curated, TFactS; PMID 12909625
- BRCA1 (BRCA1 DNA repair associated): DoRothEA-A, ExTRI, HTRI, NTNU curated, TFactS, TRRUST; PMID 12909625, 17096023, 19466541
- CCNB2 (cyclin B2): ExTRI, NTNU curated; PMID 12771133

Targets with no sign in the literature, counted as activated by default (27):
- DCTN4 (dynactin subunit 4): HTRI; PMID 12909625
- RYR2 (ryanodine receptor 2): HTRI; PMID 12909625
- BRD7 (bromodomain containing 7): ExTRI, GEREDB, NTNU curated, TRRUST; PMID 16792505
- GRIK1 (glutamate ionotropic receptor kainate type subunit 1): HTRI; PMID 12909625
- ZNF43 (zinc finger protein 43): HTRI; PMID 12909625
- PRKAR1A (protein kinase cAMP-dependent type I regulatory subunit alpha): HTRI; PMID 12909625
- DDX11 (DEAD/H-box helicase 11): HTRI; PMID 12909625
- SMC1B (structural maintenance of chromosomes 1B): NTNU curated; PMID 16236716
- FNTB (farnesyltransferase, CAAX box, subunit beta): HTRI; PMID 12909625
- TEX12 (testis expressed 12): ExTRI, NTNU curated; PMID 15936277
- RAD51AP1 (RAD51 associated protein 1): HTRI; PMID 12909625
- KDM3A (lysine demethylase 3A): HTRI; PMID 12909625
- ZNF83 (zinc finger protein 83): HTRI; PMID 12909625
- SRSF1 (serine and arginine rich splicing factor 1): HTRI; PMID 12909625
- WDR36 (WD repeat domain 36): HTRI; PMID 12909625
- EFNA5 (ephrin A5): HTRI; PMID 12909625
- DHPS (deoxyhypusine synthase): HTRI; PMID 12909625
- TFF1 (trefoil factor 1): HTRI; PMID 12909625
- RECQL (RecQ like helicase): HTRI; PMID 12909625
- NEK11 (NIMA related kinase 11): HTRI; PMID 12909625
- CAMTA2 (calmodulin binding transcription activator 2): HTRI; PMID 12909625
- MCM3 (minichromosome maintenance complex component 3): HTRI; PMID 12909625
- ZNF451 (zinc finger protein 451): HTRI; PMID 12909625
- CYC1 (cytochrome c1): TRRUST; PMID 10998368
- METTL2B (methyltransferase 2B, tRNA N3-cytidine): HTRI; PMID 12909625
- CHEK2 (checkpoint kinase 2): HTRI; PMID 12909625
- ZNF350 (zinc finger protein 350): ExTRI, NTNU curated; PMID 20713352
